Compound: N-Acetylmuramate
KEGG compound C02713
Also called: N-Acetylmuramic acid; N-Acetyl-D-muramoate

[Properties]
Formula: C11H19NO8
Exact mass: 293.1111
Mol weight: 293.27

[Reactions]
N-Acetylmuramoyl-Ala + H2O <=> N-Acetylmuramate + L-Alanine (R04112, EC 3.5.1.28)
N-Acetylmuramate + Protein N(pi)-phospho-L-histidine <=> N-Acetylmuramic acid 6-phosphate + Protein histidine (R08559, EC 2.7.1.192)
N-Acetylmuramate + ATP <=> N-Acetylmuramic acid alpha-1-phosphate + ADP (R11024, EC 2.7.1.221)
N-Acetylmuramic acid 6-phosphate + H2O <=> N-Acetylmuramate + Orthophosphate (R11785, EC 3.1.3.105)
ATP + N-Acetylmuramate <=> ADP + N-Acetylmuramic acid 6-phosphate (R13489, EC 2.7.1.-)

[Pathways]
Amino sugar and nucleotide sugar metabolism (map00520)
Metabolic pathways (map01100)
Biosynthesis of nucleotide sugars (map01250)
Phosphotransferase system (PTS) (map02060)

[Modules]
UDP-MurNAc biosynthesis, anhMurNAc => UDP-MurNAc (M00996)

[Classification]
Compounds with biological roles > Carbohydrates > Monosaccharides > Amino sugars
Nucleotide sugars [br08020.html] > Monosaccharides vs nucleotides

[Cross-references]
CAS: 61633-75-8
PubChem: 5676
ChEBI: 181907 21615 28881
PDB-CCD: AMU[PDBj] MUB[PDBj]
J-GLOBAL: J227.021H
